Pathway: L-histidine biosynthesis
Organism: Bacillus thuringiensis subsp. konkukian (strain 97-27)

Class: Amino-acid biosynthesis

Sub-pathway: L-histidine from 5-phospho-alpha-D-ribose 1-diphosphate
Step 1 of 9: ATP phosphoribosyltransferase, gene hisG (BT9727_1289), UniProt Q6HLE8, EC 2.4.2.17
  1-(5-phospho-beta-D-ribosyl)-ATP + diphosphate = 5-phospho-alpha-D-ribose 1-diphosphate + ATP [RHEA:18473]
  Location: Cytoplasm
  Function: Catalyzes the condensation of ATP and 5-phosphoribose 1-diphosphate to form N'-(5'-phosphoribosyl)-ATP (PR-ATP). Has a crucial role in the pathway because the rate of histidine biosynthesis seems to be controlled primarily by regulation of HisG enzymatic activity.
  Evidence for the pathway: by sequence model
Step 1 of 9: ATP phosphoribosyltransferase regulatory subunit, gene hisZ (BT9727_1288), UniProt Q6HLE9
  Location: Cytoplasm
  Function: Required for the first step of histidine biosynthesis. May allow the feedback regulation of ATP phosphoribosyltransferase activity by histidine.
  Evidence for the pathway: by sequence model
Step 2 of 9: Phosphoribosyl-ATP pyrophosphatase, gene hisE (BT9727_1296), UniProt Q6HLE1, EC 3.6.1.31
  1-(5-phospho-beta-D-ribosyl)-ATP + H2O = 1-(5-phospho-beta-D-ribosyl)-5'-AMP + diphosphate + H(+) [RHEA:22828]
  Location: Cytoplasm
  Evidence for the pathway: by sequence model
Step 3 of 9: Phosphoribosyl-AMP cyclohydrolase, gene hisI (BT9727_1295), UniProt Q6HLE2, EC 3.5.4.19
  1-(5-phospho-beta-D-ribosyl)-5'-AMP + H2O = 1-(5-phospho-beta-D-ribosyl)-5-[(5-phospho-beta-D-ribosylamino)methylideneamino]imidazole-4-carboxamide [RHEA:20049]
  Cofactors: Mg(2+), Zn(2+)
  Location: Cytoplasm
  Evidence for the pathway: by sequence model
Step 4 of 9: 1-(5-phosphoribosyl)-5-[(5-phosphoribosylamino)methylideneamino] imidazole-4-carboxamide isomerase, gene hisA (BT9727_1293), UniProt Q6HLE4, EC 5.3.1.16
  1-(5-phospho-beta-D-ribosyl)-5-[(5-phospho-beta-D-ribosylamino)methylideneamino]imidazole-4-carboxamide = 5-[(5-phospho-1-deoxy-D-ribulos-1-ylimino)methylamino]-1-(5-phospho-beta-D-ribosyl)imidazole-4-carboxamide [RHEA:15469]
  Location: Cytoplasm
  Evidence for the pathway: by sequence model
Step 5 of 9: Imidazole glycerol phosphate synthase subunit HisF, gene hisF (BT9727_1294), UniProt Q6HLE3, EC 4.3.2.10
  5-[(5-phospho-1-deoxy-D-ribulos-1-ylimino)methylamino]-1-(5-phospho-beta-D-ribosyl)imidazole-4-carboxamide + L-glutamine = D-erythro-1-(imidazol-4-yl)glycerol 3-phosphate + 5-amino-1-(5-phospho-beta-D-ribosyl)imidazole-4-carboxamide + L-glutamate + H(+) [RHEA:24793]
  Location: Cytoplasm
  Evidence for the pathway: by sequence model
Step 5 of 9: Imidazole glycerol phosphate synthase subunit HisH, gene hisH (BT9727_1292), UniProt Q6HLE5, EC 4.3.2.10, 3.5.1.2
  5-[(5-phospho-1-deoxy-D-ribulos-1-ylimino)methylamino]-1-(5-phospho-beta-D-ribosyl)imidazole-4-carboxamide + L-glutamine = D-erythro-1-(imidazol-4-yl)glycerol 3-phosphate + 5-amino-1-(5-phospho-beta-D-ribosyl)imidazole-4-carboxamide + L-glutamate + H(+) [RHEA:24793]
  L-glutamine + H2O = L-glutamate + NH4(+) [RHEA:15889]
  Location: Cytoplasm
  Evidence for the pathway: by sequence model
Step 6 of 9: Imidazoleglycerol-phosphate dehydratase, gene hisB (BT9727_1291), UniProt Q6HLE6, EC 4.2.1.19
  D-erythro-1-(imidazol-4-yl)glycerol 3-phosphate = 3-(imidazol-4-yl)-2-oxopropyl phosphate + H2O [RHEA:11040]
  Location: Cytoplasm
  Evidence for the pathway: by sequence model
Step 7 of 9: Histidinol-phosphate aminotransferase 1, gene hisC1 (BT9727_1400), UniProt Q6HL37, EC 2.6.1.9
  L-histidinol phosphate + 2-oxoglutarate = 3-(imidazol-4-yl)-2-oxopropyl phosphate + L-glutamate [RHEA:23744]
  Cofactors: pyridoxal 5'-phosphate
  Evidence for the pathway: by sequence model
Step 7 of 9: Histidinol-phosphate aminotransferase 2, gene hisC2 (BT9727_2696), UniProt Q6HHF6, EC 2.6.1.9
  L-histidinol phosphate + 2-oxoglutarate = 3-(imidazol-4-yl)-2-oxopropyl phosphate + L-glutamate [RHEA:23744]
  Cofactors: pyridoxal 5'-phosphate
  Evidence for the pathway: by sequence model
Step 9 of 9: Histidinol dehydrogenase, gene hisD (BT9727_1290), UniProt Q6HLE7, EC 1.1.1.23
  L-histidinol + 2 NAD(+) + H2O = L-histidine + 2 NADH + 3 H(+) [RHEA:20641]
  Cofactors: Zn(2+)
  Function: Catalyzes the sequential NAD-dependent oxidations of L-histidinol to L-histidinaldehyde and then to L-histidine.
  Evidence for the pathway: by sequence model
